MNXR164220: reaction in the MetaNetX namespace

Reaction: a [protein] with an N-terminal 5-oxo-L-proline (MNXM744013) + H2O (WATER) = a [protein] with an N-terminal L-glutamate (MNXM744018)
Mass and charge balanced.

The same reaction in each source database:
- MetaCyc RXN-19146: a [protein] with an N-terminal L-glutamate => a [protein] with an N-terminal 5-oxo-L-proline + H2O
